Role of EtOH-mediated cytotoxicity and neuroinflammation in context to HAND via cPLA2signaling in human astrocytes
Cytosolic phospholipase A2 regulates alcohol-mediated astrocyte inflammatory responses in HIV-associated neurocognitive disorders. R Pandey, et al. Cell Death Discov. 2015;1:15045. PMC4979440, F8

Role of EtOH-mediated cytotoxicity and neuroinflammation in context to HAND via cPLA2signaling in human astrocytes. EtOH and HIV-1 alone or in combination induce cPLA2 phosphorylation through MAPK pathway. Phosphorylated cPLA2 releases arachidonic acid (AA) from phospholipids. AA is metabolized by COX2 and CYP2E1 enzymes into eicosanoids such as prostaglandin E2 (PGE2) leading to neuroinflammation via NF-κB. We propose that cPLA2signaling has a critical role in alcohol and HAND comorbidity.

Possible Homo sapiens genes, matched automatically to the figure's text: CYP2E1, MT-CO2, CXCL8, IL1B
